2-[(2'-methylsulfanyl)hexyl]maleate (cpd32696) in ModelSEED biochemistry

formula C11H16O4S, charge -2, mass 244.305; SMILES CSCCCCCC/C(=C/C(=O)[O-])C(=O)[O-]; InChIKey BDWTWLBLUBGINP-HJWRWDBZSA-L

Synonyms: 2-[(2'-methylthio)hexyl]maleate

MetaCyc CPD-19480

Formed in:
- 2-(6'-Methylthio)hexylmalate <=> H2O + 2-[(2'-methylsulfanyl)hexyl]maleate (rxn44914)
Consumed in:
- H2O + 2-[(2'-methylsulfanyl)hexyl]maleate <=> 3-(6'-Methylthio)hexylmalate (rxn42463)